One subsystem of Sco-GEM, a genome-scale metabolic model of Streptomyces coelicolor A3(2): 1 reaction and 1 gene.
The model file names no subsystems; reactions are grouped by the subsystem or pathway that their identifiers have in BiGG, VMH, KEGG or MetaCyc, so a group may be only a fragment of its pathway.

1. phenylacetyl-CoA thioesterase, EC 3.1.2.-
   H2O + Phenylacetyl-CoA → CoA + H+ + Phenylacetic acid  (cytoplasm)
   Genes: SCO7470

Subsystem: Aromatic Acid Breakdown